A KEGG ortholog group

Pathways:
* Signaling pathways regulating pluripotency of stem cells (map04550)

Functional classification:
* KEGG Orthology (KO) > Brite Hierarchies > Protein families: genetic information processing > Transcription factors
* Transcription factors > Eukaryotic type > Helix-turn-helix > Homeo domain Paired-related

This ortholog is homeobox protein OTX1.
KEGG ortholog K09326
Symbol: OTX1

Genes in model organisms:
* Homo sapiens (human): OTX1
* Mus musculus (house mouse): Otx1
* Drosophila melanogaster (fruit fly): oc
* Caenorhabditis elegans (nematode): ttx-1
* Rattus norvegicus (rat): Otx1
* Danio rerio (zebrafish): otx2a, otx1

References:
* Simeone A et al. The Otx family. Curr Opin Genet Dev 12:409-15 (2002) doi:10.1016/S0959-437X(02)00318-0
* Larsen KB et al. Expression of the homeobox genes OTX2 and OTX1 in the early developing human brain. J Histochem Cytochem 58:669-78 (2010) doi:10.1369/jhc.2010.955757
